A drug

## Efficacy
Bleeding suppressant, Replenisher (coagulation factor)

## Class
Blood modifier agent
DG02016  Hemostatics
DG02014  Blood coagulation accelerant
DG02013  Blood coagulation factor

Name of this drug: Human blood-coagulation factor XIII fraction, dried
KEGG drug D08802
Also called: Fibrogammin P (TN)

## Classification
Anatomical Therapeutic Chemical (ATC) classification > B BLOOD AND BLOOD FORMING ORGANS > B02 ANTIHEMORRHAGICS > B02B VITAMIN K AND OTHER HEMOSTATICS > B02BD Blood coagulation factors > B02BD07 Coagulation factor XIII
Therapeutic category of drugs in Japan > 6  Agents against pathologic organisms and parasites > 63  Biological preparations > 634  Human blood preparations > 6343  Plasma preparations
Drug groups > Blood modifier agent > DG02016  Hemostatics > DG02014  Blood coagulation accelerant > DG02013  Blood coagulation factor

## Comment
See blood coagulation factor VIII
Therapeutic category: 6343
ATC code: B02BD07
Product: D08802<JP>

## Cross-references
PubChem: 96025485
